Reaction: acetyl-CoA (MNXM1104266) + an N-terminal L-alanyl-[protein] (MNXM164549) = N-terminal N(alpha)-acetyl-L-alanine residue (MNXM145777) + CoA (MNXM727276)
Not balanced or not checked.
Compounds:
- acetyl-CoA (MNXM1104266; chebi:57288), C23H34N7O17P3S, charge -4, SMILES CC(=O)SCCNC(=O)CCNC(=O)[C@H](O)C(C)(C)COP(=O)([O-])OP(=O)([O-])OC[C@H]1O[C@@H](N2C=NC3=C2N=CN=C3N)[C@H](O)[C@@H]1OP(=O)([O-])[O-]
- an N-terminal L-alanyl-[protein] (MNXM164549; metacycM:N-terminal-L-alanine), C3H7NO*, charge 1, SMILES [*]C(=O)[C@H](C)[NH3+]
- N-terminal N(alpha)-acetyl-L-alanine residue (MNXM145777; chebi:83683), C5H8NO2*, charge 0, SMILES [*]C(=O)[C@H](C)NC(C)=O
- CoA (MNXM727276; chebi:57287), C21H32N7O16P3S, charge -4, SMILES CC(C)(COP(=O)([O-])OP(=O)([O-])OC[C@H]1O[C@@H](N2C=NC3=C2N=CN=C3N)[C@H](O)[C@@H]1OP(=O)([O-])[O-])[C@@H](O)C(=O)NCCC(=O)NCCS

The same reaction in each source database:
- MetaCyc: acetyl-CoA + an N-terminal L-alanyl-[protein] => an N-terminal N-acetyl-L-alanyl-[protein] + coenzyme A + H+

Names: N-terminal amino-acid N(alpha)-acetyltransferase NatA
EC numbers: 2.3.1.255 (N-terminal amino-acid N(alpha)-acetyltransferase NatA)
Source identifiers: MetaCyc RXN-17860
MetaNetX MNXR121212
